Pathway figure: Schematic Overview of Nodal and Cripto-1 Signaling Pathways
Paper: Emerging Roles of Nodal and Cripto-1: From Embryogenesis to Breast Cancer Progression. Luigi Strizzi, et al. Breast Dis. ;29:91-103. PMC3175751, F2
Candidate Homo sapiens genes, from OCR of the figure and alias matching: NODAL, SRC, SMAD3, SMAD4, SMAD2

Caption: Schematic Overview of Nodal and Cripto-1 Signaling Pathways. A) Canonical Nodal signaling using Cripto-1 as a co-receptor. Nodal can also activate this pathway, albeit less efficiently, independently of Cripto-1. B) Cripto-1 Nodal-independent signaling via binding with Glypican-1 and activating src/Ras/raf/PI3K downstream signaling. C) Possible signaling of Cripto-1 through binding to beta-integrins and signaling via FAK-dependent signaling pathway.
